NCOR1
Organism: Homo sapiens

Complexes listed under this subunit:
1. NCOR1 x2, RARA x2 [PDB; PDB:3kmz]
2. NCOR1 x2, NR1H4 x2 [PDB; PDB:4wvd]
3. NCOR1, NR1D1 [PDB; PDB:8d8i, PDB:3n00]
4. NCOR1 x2, NR3C1 x4 [PDB; PDB:4mdd, PDB:3h52]
5. NCOR1 x2, NR1D2 x2 [PDB; PDB:6wmq, PDB:6wms]
6. NCOR-HDAC3: HDAC3, NCOR1, GPS2, TBL1Y, TBL1XR1 [SPIKE]
7. NCOR1 x4, BCL6 x4 [PDB; PDB:6xzz, PDB:6xyx, PDB:6y17, PDB:6zbu, PDB:6xxs]
8. SMAD2-SKI-NCOR complex: NCOR1, SKI, SMAD2 [CORUM, Compleat; PMID 10485843]
9. SMAD3-SKI-NCOR complex: NCOR1, SKI, SMAD3 [CORUM, Compleat; PMID 10485843]
10. SMAD4-SKI-NCOR complex: NCOR1, SKI, SMAD4 [CORUM, Compleat; PMID 10485843]
11. HDAC3-H1.3-SMRT-N-Cor complex: HDAC3, NCOR1, H1-3, NCOR2 [CORUM; PMID 26663086]
12. N-CoR-HDAC3: HDAC3, TBL1X, NCOR1, GPS2, TBL1XR1, NCOR2 [Compleat; PMID 11931768]
13. NCOR-HDAC3 complex: HDAC3, TBL1X, NCOR1, GPS2, TBL1XR1 [CORUM, Compleat; PMID 11931768]
14. NCOR complex: HDAC3, TBL1X, NCOR1, GPS2, CORO2A, TBL1XR1 [CORUM, Compleat; PMID 12628926]
15. N-CoR: HDAC3, TBL1X, NCOR1, GPS2, ZBTB33, CORO2A, TBL1XR1 [Compleat; PMID 12628926, 14527417]
16. NCOR1, PPARG [PDB; PDB:8dkn, PDB:8fhg, PDB:8fkd, PDB:8fkg, PDB:8dkv, PDB:8fhe, PDB:8fkf, PDB:8fkc]
17. Kaiso-NCOR complex: HDAC3, TBL1X, KDM4A, NCOR1, KIF11, GPS2, ZBTB33, CORO2A, TBL1XR1, TRIM33 [CORUM, Compleat; PMID 14527417]